Pathway figure: Cell surface and endosomal recognition of viruses by Toll-like receptors (TLRs)
Paper: Pattern Recognition Receptors and the Innate Immune Response to Viral Infection. Mikayla R. Thompson, et al. Viruses. 2011 Jun;3(6):920-940. PMC3186011, Figure 1
Candidate Homo sapiens genes, from OCR of the figure and alias matching: TLR2, TLR4, TLR3, TLR7, TLR9, TRAF6, TRAF3, MKKS, IRF3, IRF5, IL1A, IL6, IL1B

Caption: Cell surface and endosomal recognition of viruses by Toll-like receptors (TLRs). TLR2 responds to a variety of viruses resulting in activation of a MyD88-dependent NF-κB and MAPK pathway. TLR4, responding to viral proteins (e.g., RSV F-protein) activates both a MyD88-dependent and MyD88-independent response. The MyD88-dependent response leads to transcriptional regulation of inflammatory cytokines, while the MyD88-independent response is regulated via TRAM/TRIF and the IKK-related kinases which drive IRF3 activation and type I Interferon production. In the endosome, TLR3, TLR7, TLR8 and TLR9 sense viral nucleic acids and generate either IRF3 activation (TLR3) or IRF7-driven type I IFNs (TLR7, 8 and 9).
